Spermine degradation in Homo sapiens (Human)

Class: Amine and polyamine degradation

Member: Spermine oxidase, gene SMOX, UniProt Q9NWM0, EC 1.5.3.16
  spermine + O2 + H2O = 3-aminopropanal + spermidine + H2O2 [RHEA:25804] PMID:11454677, PMID:12141946, PMID:12398765
  Cofactors: FAD
  Regulation: Inhibited at more than 90% by SL-11144, SL-11150 and SL-11158, at concentrations less than 1 uM.
  Location: [Isoform 1]: Cytoplasm. Nucleus. [Isoform 4]: Cytoplasm. Nucleus. [Isoform 6]: Cytoplasm. Nucleus
  Evidence for the pathway: experimental (PMID:12398765)
